MNXR147969: monoterpenol O-acetyltransferase

Reaction: acetyl-CoA (MNXM1104266) + Monoterpenol (MNXM19458) = CoA (MNXM727276) + an acetyl ester (MNXM729087)
Not balanced or not checked.
EC numbers: 2.3.1.69 (monoterpenol O-acetyltransferase)

The same reaction in each source database:
- MetaCyc MONOTERPENOL-O-ACETYLTRANSFERASE-RXN: a monoterpenol + acetyl-CoA + H+ = a monoterpenol acetate ester + coenzyme A
